N-acyl-1-deoxysphinganine + 2 Fe(II)-[cytochrome b5] + O2 + 2 H(+) = N-acyl-1-deoxysphing-14Z-enine + 2 Fe(III)-[cytochrome b5] + 2 H2O
Rhea reaction RHEA:76487

Participants:
- N-acyl-1-deoxysphinganine: CHEBI:67111; formula C19H38NO2R, charge 0; SMILES *C(=O)N[C@@H](C)[C@H](O)CCCCCCCCCCCCCCC
- O2 [dioxygen]: CHEBI:15379; formula O2, charge 0; SMILES O=O
- 2 x Fe(II)-[cytochrome b5]: GENERIC:10438; reactive part Fe(2+) (CHEBI:29033)
- 2 x H(+) [hydron]: CHEBI:15378; formula H, charge 1; SMILES [H+]
- N-acyl-1-deoxysphing-14Z-enine [N-acyl-1-deoxysphingosine]: CHEBI:195246; formula C19H36NO2R, charge 0; SMILES [1*]C(=O)N[C@@H](C)[C@H](O)CCCCCCCCCC/C=C\CCC
- 2 x Fe(III)-[cytochrome b5]: GENERIC:10439; reactive part Fe(3+) (CHEBI:29034)
- 2 x H2O [water]: CHEBI:15377; formula H2O, charge 0; SMILES O
Reaction SMILES (left to right): *C(=O)N[C@@H](C)[C@H](O)CCCCCCCCCCCCCCC.[Fe+2].[Fe+2].O=O.[H+].[H+]>>[1*]C(=O)N[C@@H](C)[C@H](O)CCCCCCCCCC/C=C\CCC.[Fe+3].[Fe+3].[H]O[H].[H]O[H]
Status: approved, chemically balanced.

Enzymes curated in Swiss-Prot (4 proteins, 4 organisms):
- Homo sapiens (Human): FADS3, Fatty acid desaturase 3 (Q9Y5Q0; physiological direction left-to-right; experimental; PMID:31862735)
- Bos taurus (Bovine): FADS3, Fatty acid desaturase 3 (A4IFP3; physiological direction left-to-right; by similarity)
- Mus musculus (Mouse): Fads3, Fatty acid desaturase 3 (Q9JJE7; physiological direction left-to-right; by similarity)
- Rattus norvegicus (Rat): Fads3, Fatty acid desaturase 3 (Q8K1P9; physiological direction left-to-right; by similarity)

Literature: PMID:31862735
